Murine mutants in the study of systemic iron metabolism and its disorders: an update on recent advances
Murine mutants in the study of systemic iron metabolism and its disorders: an update on recent advances. Thomas B. Bartnikas, et al. Biochim Biophys Acta. ;1823(9):1444-1450. PMC3360922, F1

Models of iron metabolism in the enterocyte, hepatocyte, macrophage and erythroid precursor are shown with labels indicating those gene products for which models of deficiency have been recently reported. For simplicity, not all sites of gene/protein function are indicated nor are all factors essential for iron metabolism shown. Red and green fonts indicate that a factor acts in a stimulatory or inhibitory manner respectively. For a more detailed description of gene function, refer to text. In the gastrointestinal tract, gastrin and Atp4a stimulate gastric acidification, thereby aiding food digestion and maintenance of Fe3+ solubility. After reduction of Fe3+ to Fe2+, iron is transported into the enterocyte by Dmt1, the levels of which are respectively increased and decreased by activity of Hif2α and Ndfip1. Within the enterocyte, ferritin stores iron and indirectly regulates the rate of gastrointestinal iron absorption, while iron regulatory proteins Irp1 and Irp2 influence levels of Dmt1 and Fpn1. Hif2α activity leads to increased basolateral membrane levels of Fpn1, which effluxes iron into plasma for oxidation and binding to Tf. In the hepatocyte, diferric Tf and Bmp6 stimulate hepcidin expression via a pathway dependent upon Hfe, Tfr2, Alk2, Alk3 and Hjv. Expression levels of Hjv are increased by activity of neogenin and miR-122 and decreased by activity of Tmprss6. Expression of hepcidin is also influenced by Hif1α, Hif2α, Vhl, Irp2 and Fbxl5. In the macrophage, senescent red blood cells are catabolized. Nramp1 mediates iron efflux from phagolysosomes, while HRI is required for macrophage maturation. Fpn1 effluxes reclaimed iron into the plasma for binding to Tf; Hif2α activity stimulates Fpn1 expression levels. In the erythroid precursor, Fe is obtained by receptor-mediated endocytosis of diferric Tf complexed to Tfr1, the levels of which are regulated by Stat5a/b and Nme1/2. Iron is imported into mitochondria by mitoferrin while Fech catalyzes the incorporation of iron into heme precursors. Flvcr maintains heme at appropriate levels within the erythroid precursor.

Text mining of the figure suggests these Homo sapiens genes: ATP4A, TF, BMP6, TFR2, HFE, NDFIP1, HJV, TMPRSS6, HIF1A, VHL, HAMP, STAT5A, STAT5B, NME1, FECH
Text mining of the figure suggests these Mus musculus genes: Atp4a, Bmp6, Tfr2, Hfe, Ndfip1, Hjv, Tmprss6, Hif1a, Vhl, Hamp, Stat5a, Stat5b, Nme1, Fech
